Pathway figure: Thyrostimulin-TSHR signaling promotes the proliferation of NIH:OVCAR-3 ovarian cancer cells via trans-regulation of the EGFR pathway
Paper: Thyrostimulin-TSHR signaling promotes the proliferation of NIH:OVCAR-3 ovarian cancer cells via trans-regulation of the EGFR pathway. Wei-Lin Huang, et al. Sci Rep. 2016;6:27471. PMC4895341, F8
Automatic matches of the figure's words to Homo sapiens gene names (unchecked): EGFR, TSHR, ADCY1, ADCY2, ADCY3, ADCY4, ADCY5, ADCY6, ADCY7, ADCY8, ADCY9, ADCY10, PIK3CA, PIK3CB, PIK3CD, PIK3CG, PIK3R3, PIK3R4, PIK3R5, PIK3R6, PIK3R1, PIK3R2, PRKAR1A, PRKAR1B, PRKAR2A, PRKAR2B, PRKACA, PRKACB, PRKACG

Caption: Upon thyrostimulin binding, TSHR activates multiple downstream effectors to control ovarian cancer progression. Among these effectors, TSHR is able to activate the ERK and AKT signaling systems, mainly via the trans-activation of EGFR, to promote OEC cell proliferation.
